DuP 697
Bos taurus, Comparative Toxicogenomics Database, MeSH C064874

DuP 697 results in decreased activity of protein:
- PTGS2 (PMID 21807015)
